EN2 (Homo sapiens): relations recorded in Comparative Toxicogenomics Database

EN2 is affected by 17beta-estradiol [PMID 31614463]; 2,3,7,8-tetrachlorodibenzodioxine [PMID 29704546]; CH-223191 [PMID 29704546]; Resveratrol [PMID 23557933]; aflatoxin B1 [PMID 22100608]; amosite asbestos [PMID 29626692]; aristolochic acid A [PMID 33212167]; benzo[a]pyrene [PMID 27901495]; crocidolite asbestos [PMID 29626692]; disodium selenite [PMID 18175754]; lead(0) [PMID 28903495, 31636367]; silicon dioxide [PMID 25895662]; sodium arsenite [PMID 29319823].